One subsystem of Published model iMP429_fixed, a genome-scale metabolic model of an organism that the file does not name: 1 reaction and 3 genes.
The model file names no subsystems; reactions are grouped by the subsystem or pathway that their identifiers have in BiGG, VMH, KEGG or MetaCyc, so a group may be only a fragment of its pathway.

- L-Arginine [extracellular space] + ATP(4-) [cytosol] + H2O [cytosol] -> ADP [cytosol] + L-Arginine [cytosol] + H+ [cytosol] + phosphate [cytosol]. L arginine transport via ABC system (EC 3.6.3.21), encoded by stu1492 or stu1494 or stu1495.

Subsystem: ATP-driven transport